Alternative anticancer mechanisms with TTM treatment
Mechanisms, therapeutic uses, and developmental perspectives of redox-active thiomolybdates. Yihan Wu, et al. Redox Biol. 2025 Oct;86(NA). PMC12445612, F5

Alternative anticancer mechanisms with TTM treatment. Intracellular copper transport proteins (Atox1 and ATP7A/B) mediate cellular efflux of cisplatin (CDDP) (A). Binding of TTM to these proteins increases intracellular cisplatin level by reducing its efflux (B). TTM also inhibits the activity of MAPK kinase kinase-1 (MEK1) (C) and MAPK/ERK-induced cell proliferation (D). This enhances the effects of BRAF-kinase inhibitors (e.g., vemurafenib; Vfb), which inhibit the MAPK pathway to suppress the progression of BRAFV600E-induced cancers (E). Atox1, antioxidant 1 copper chaperone; ATP7A, ATPase copper transporting alpha; ERK, extracellular signal-regulated kinase; RAS, rat sarcoma

Possible Homo sapiens genes, matched automatically to the figure's text: ATOX1, ATP7A, BRAF
